SNORD114-20 (Homo sapiens): relations recorded in Comparative Toxicogenomics Database

SNORD114-20 is affected by aflatoxin B1 [PMID 27153756]; benzo[a]pyrene [PMID 27901495]; methylisothiazolinone [PMID 31629900].